1,3-bis(4-hydroxyphenyl)-4-methyl-5-(4-(2-piperidinylethoxy)phenol)-1H-pyrazole
Homo sapiens, Comparative Toxicogenomics Database, MeSH C524478

1,3-bis(4-hydroxyphenyl)-4-methyl-5-(4-(2-piperidinylethoxy)phenol)-1H-pyrazole results in decreased expression of mRNA:
- ESR1, HIF1A, LDHA, MTOR (PMID 37080528)

1,3-bis(4-hydroxyphenyl)-4-methyl-5-(4-(2-piperidinylethoxy)phenol)-1H-pyrazole results in decreased activity of protein:
- ESR1 (PMID 25106122)

Interactions in context:
- 1,3-bis(4-hydroxyphenyl)-4-methyl-5-(4-(2-piperidinylethoxy)phenol)-1H-pyrazole inhibits the reaction [alisol B 23-acetate inhibits the reaction [Fatty Acids results in increased expression of ACACA mRNA]] (PMID 32739470)
- 1,3-bis(4-hydroxyphenyl)-4-methyl-5-(4-(2-piperidinylethoxy)phenol)-1H-pyrazole inhibits the reaction [bisphenol A results in decreased expression of ARNT2 mRNA] (PMID 21771643)
- 1,3-bis(4-hydroxyphenyl)-4-methyl-5-(4-(2-piperidinylethoxy)phenol)-1H-pyrazole inhibits the reaction [butylbenzyl phthalate results in decreased expression of ARNT2 mRNA] (PMID 21771643)
- 1,3-bis(4-hydroxyphenyl)-4-methyl-5-(4-(2-piperidinylethoxy)phenol)-1H-pyrazole inhibits the reaction [o,p'-DDT results in decreased expression of ARNT2 mRNA] (PMID 21771643)
- 1,3-bis(4-hydroxyphenyl)-4-methyl-5-(4-(2-piperidinylethoxy)phenol)-1H-pyrazole inhibits the reaction [Estradiol results in increased expression of CA12 mRNA] (PMID 33419253)
- 1,3-bis(4-hydroxyphenyl)-4-methyl-5-(4-(2-piperidinylethoxy)phenol)-1H-pyrazole inhibits the reaction [bisphenol S results in increased expression of CCND1 protein] (PMID 30684532)
- 1,3-bis(4-hydroxyphenyl)-4-methyl-5-(4-(2-piperidinylethoxy)phenol)-1H-pyrazole inhibits the reaction [[FSHB protein co-treated with TGFB1 protein] promotes the reaction [CREBBP protein binds to CYP11A1 gene]] (PMID 18511507)
- 1,3-bis(4-hydroxyphenyl)-4-methyl-5-(4-(2-piperidinylethoxy)phenol)-1H-pyrazole inhibits the reaction [[FSHB protein co-treated with TGFB1 protein] promotes the reaction [CREBBP protein binds to HSD3B gene]] (PMID 18511507)
- 1,3-bis(4-hydroxyphenyl)-4-methyl-5-(4-(2-piperidinylethoxy)phenol)-1H-pyrazole inhibits the reaction [TGFB1 protein promotes the reaction [FSHB protein promotes the reaction [ESR1 protein binds to CREBBP protein]]] (PMID 18511507)
- 1,3-bis(4-hydroxyphenyl)-4-methyl-5-(4-(2-piperidinylethoxy)phenol)-1H-pyrazole inhibits the reaction [Estradiol promotes the reaction [Poly I-C results in increased expression of CXCL8 protein]] (PMID 30017638)
- 1,3-bis(4-hydroxyphenyl)-4-methyl-5-(4-(2-piperidinylethoxy)phenol)-1H-pyrazole inhibits the reaction [[FSHB protein co-treated with TGFB1 protein] promotes the reaction [NCOA1 protein binds to CYP11A1 gene]] (PMID 18511507)
- 1,3-bis(4-hydroxyphenyl)-4-methyl-5-(4-(2-piperidinylethoxy)phenol)-1H-pyrazole inhibits the reaction [[FSHB protein co-treated with TGFB1 protein] promotes the reaction [PPARGC1A protein binds to CYP11A1 gene]] (PMID 18511507)
- 1,3-bis(4-hydroxyphenyl)-4-methyl-5-(4-(2-piperidinylethoxy)phenol)-1H-pyrazole inhibits the reaction [TGFB1 protein promotes the reaction [FSHB protein promotes the reaction [ESR1 protein binds to CYP11A1 gene]]] (PMID 18511507)
- 1,3-bis(4-hydroxyphenyl)-4-methyl-5-(4-(2-piperidinylethoxy)phenol)-1H-pyrazole inhibits the reaction [TGFB1 protein promotes the reaction [FSHB protein results in increased expression of CYP11A1 protein]] (PMID 18511507)
- 1,3-bis(4-hydroxyphenyl)-4-methyl-5-(4-(2-piperidinylethoxy)phenol)-1H-pyrazole inhibits the reaction [Estradiol results in increased expression of DEK protein] (PMID 23071688)
- 1,3-bis(4-hydroxyphenyl)-4-methyl-5-(4-(2-piperidinylethoxy)phenol)-1H-pyrazole binds to and affects the folding of ESR1 protein (PMID 27721470)
- 1,3-bis(4-hydroxyphenyl)-4-methyl-5-(4-(2-piperidinylethoxy)phenol)-1H-pyrazole binds to and affects the folding of ESR1 protein mutant form (PMID 27721470)
- 1,3-bis(4-hydroxyphenyl)-4-methyl-5-(4-(2-piperidinylethoxy)phenol)-1H-pyrazole binds to and results in decreased activity of ESR1 protein (PMID 24425189)
- [1,3-bis(4-hydroxyphenyl)-4-methyl-5-(4-(2-piperidinylethoxy)phenol)-1H-pyrazole binds to and results in decreased activity of ESR1 protein] inhibits the reaction [amurensin G results in increased phosphorylation of NOS3 protein] (PMID 22982565)
- 1,3-bis(4-hydroxyphenyl)-4-methyl-5-(4-(2-piperidinylethoxy)phenol)-1H-pyrazole inhibits the reaction [exemestane binds to and results in increased activity of ESR1 protein] (PMID 18677558)
- 1,3-bis(4-hydroxyphenyl)-4-methyl-5-(4-(2-piperidinylethoxy)phenol)-1H-pyrazole inhibits the reaction [luteolin-7-glucoside inhibits the reaction [1-Methyl-4-phenylpyridinium results in decreased phosphorylation of ESR1 protein]] (PMID 31381935)
- 1,3-bis(4-hydroxyphenyl)-4-methyl-5-(4-(2-piperidinylethoxy)phenol)-1H-pyrazole inhibits the reaction [TGFB1 protein promotes the reaction [FSHB protein promotes the reaction [ESR1 protein binds to HSD3B gene]]] (PMID 18511507)
- 1,3-bis(4-hydroxyphenyl)-4-methyl-5-(4-(2-piperidinylethoxy)phenol)-1H-pyrazole inhibits the reaction [TGFB1 protein promotes the reaction [FSHB protein promotes the reaction [ESR1 protein binds to NCOA1 protein]]] (PMID 18511507)
- 1,3-bis(4-hydroxyphenyl)-4-methyl-5-(4-(2-piperidinylethoxy)phenol)-1H-pyrazole inhibits the reaction [TGFB1 protein promotes the reaction [FSHB protein promotes the reaction [ESR1 protein binds to PPARGC1A protein]]] (PMID 18511507)
- [bisphenol A co-treated with 1,3-bis(4-hydroxyphenyl)-4-methyl-5-(4-(2-piperidinylethoxy)phenol)-1H-pyrazole] results in decreased expression of ESR1 mRNA (PMID 37080528)
- 1,3-bis(4-hydroxyphenyl)-4-methyl-5-(4-(2-piperidinylethoxy)phenol)-1H-pyrazole inhibits the reaction [alisol B 23-acetate inhibits the reaction [Fatty Acids results in increased expression of FASN mRNA]] (PMID 32739470)
- 1,3-bis(4-hydroxyphenyl)-4-methyl-5-(4-(2-piperidinylethoxy)phenol)-1H-pyrazole inhibits the reaction [luteolin-7-glucoside inhibits the reaction [1-Methyl-4-phenylpyridinium results in decreased expression of FOS protein]] (PMID 31381935)
- 1,3-bis(4-hydroxyphenyl)-4-methyl-5-(4-(2-piperidinylethoxy)phenol)-1H-pyrazole inhibits the reaction [alisol B 23-acetate inhibits the reaction [Fatty Acids results in decreased expression of FOXO1 mRNA]] (PMID 32739470)
- 1,3-bis(4-hydroxyphenyl)-4-methyl-5-(4-(2-piperidinylethoxy)phenol)-1H-pyrazole inhibits the reaction [[FSHB protein co-treated with TGFB1 protein] promotes the reaction [NCOA1 protein binds to HSD3B gene]] (PMID 18511507)
- 1,3-bis(4-hydroxyphenyl)-4-methyl-5-(4-(2-piperidinylethoxy)phenol)-1H-pyrazole inhibits the reaction [[FSHB protein co-treated with TGFB1 protein] promotes the reaction [PPARGC1A protein binds to HSD3B gene]] (PMID 18511507)
- 1,3-bis(4-hydroxyphenyl)-4-methyl-5-(4-(2-piperidinylethoxy)phenol)-1H-pyrazole inhibits the reaction [TGFB1 protein promotes the reaction [FSHB protein results in increased abundance of Progesterone]] (PMID 18511507)
- 1,3-bis(4-hydroxyphenyl)-4-methyl-5-(4-(2-piperidinylethoxy)phenol)-1H-pyrazole inhibits the reaction [TGFB1 protein promotes the reaction [FSHB protein results in increased expression of HSD3B protein]] (PMID 18511507)
- 1,3-bis(4-hydroxyphenyl)-4-methyl-5-(4-(2-piperidinylethoxy)phenol)-1H-pyrazole inhibits the reaction [Estradiol results in increased expression of GREB1 mRNA] (PMID 33419253)
- [bisphenol A co-treated with 1,3-bis(4-hydroxyphenyl)-4-methyl-5-(4-(2-piperidinylethoxy)phenol)-1H-pyrazole] results in decreased expression of HIF1A mRNA (PMID 37080528)
- 1,3-bis(4-hydroxyphenyl)-4-methyl-5-(4-(2-piperidinylethoxy)phenol)-1H-pyrazole inhibits the reaction [alisol B 23-acetate inhibits the reaction [Fatty Acids results in increased expression of HMGCR mRNA]] (PMID 32739470)
- 1,3-bis(4-hydroxyphenyl)-4-methyl-5-(4-(2-piperidinylethoxy)phenol)-1H-pyrazole inhibits the reaction [Estradiol results in increased expression of IGF1 mRNA] (PMID 31923581)
- 1,3-bis(4-hydroxyphenyl)-4-methyl-5-(4-(2-piperidinylethoxy)phenol)-1H-pyrazole inhibits the reaction [[Hydrocarbons, Chlorinated co-treated with perfluorooctanoic acid co-treated with perfluorooctane sulfonic acid co-treated with 2,4,5,2',4',5'-hexachlorobiphenyl co-treated with Hexachlorobenzene] results in increased expression of IGF1 mRNA] (PMID 31923581)
- 1,3-bis(4-hydroxyphenyl)-4-methyl-5-(4-(2-piperidinylethoxy)phenol)-1H-pyrazole inhibits the reaction [[Hydrocarbons, Chlorinated co-treated with perfluorooctanoic acid co-treated with perfluorooctane sulfonic acid co-treated with 2,4,5,2',4',5'-hexachlorobiphenyl co-treated with Hexachlorobenzene] results in increased secretion of IGF1 protein] (PMID 31923581)
- [bisphenol A co-treated with 1,3-bis(4-hydroxyphenyl)-4-methyl-5-(4-(2-piperidinylethoxy)phenol)-1H-pyrazole] results in decreased expression of LDHA mRNA (PMID 37080528)
- 1,3-bis(4-hydroxyphenyl)-4-methyl-5-(4-(2-piperidinylethoxy)phenol)-1H-pyrazole inhibits the reaction [alisol B 23-acetate inhibits the reaction [Fatty Acids results in decreased expression of LDLR protein]] (PMID 32739470)
- 1,3-bis(4-hydroxyphenyl)-4-methyl-5-(4-(2-piperidinylethoxy)phenol)-1H-pyrazole inhibits the reaction [bisphenol A results in increased phosphorylation of MAPK1 protein] (PMID 29192164)
- 1,3-bis(4-hydroxyphenyl)-4-methyl-5-(4-(2-piperidinylethoxy)phenol)-1H-pyrazole inhibits the reaction [luteolin-7-glucoside inhibits the reaction [1-Methyl-4-phenylpyridinium results in decreased phosphorylation of MAPK1 protein]] (PMID 31381935)
- 1,3-bis(4-hydroxyphenyl)-4-methyl-5-(4-(2-piperidinylethoxy)phenol)-1H-pyrazole inhibits the reaction [bisphenol A results in increased phosphorylation of MAPK3 protein] (PMID 29192164)
- 1,3-bis(4-hydroxyphenyl)-4-methyl-5-(4-(2-piperidinylethoxy)phenol)-1H-pyrazole inhibits the reaction [luteolin-7-glucoside inhibits the reaction [1-Methyl-4-phenylpyridinium results in decreased phosphorylation of MAPK3 protein]] (PMID 31381935)
- 1,3-bis(4-hydroxyphenyl)-4-methyl-5-(4-(2-piperidinylethoxy)phenol)-1H-pyrazole inhibits the reaction [Estradiol results in increased expression of MIR141 mRNA] (PMID 33419253)
- 1,3-bis(4-hydroxyphenyl)-4-methyl-5-(4-(2-piperidinylethoxy)phenol)-1H-pyrazole affects the reaction [Estradiol affects the expression of MIR200B mRNA] (PMID 33419253)
- 1,3-bis(4-hydroxyphenyl)-4-methyl-5-(4-(2-piperidinylethoxy)phenol)-1H-pyrazole affects the reaction [Estradiol affects the expression of MIR200C mRNA] (PMID 33419253)
- 1,3-bis(4-hydroxyphenyl)-4-methyl-5-(4-(2-piperidinylethoxy)phenol)-1H-pyrazole inhibits the reaction [Estradiol results in increased expression of MIR203A mRNA] (PMID 33419253)
- [1,3-bis(4-hydroxyphenyl)-4-methyl-5-(4-(2-piperidinylethoxy)phenol)-1H-pyrazole co-treated with Estradiol] results in decreased expression of MIR429 mRNA (PMID 33419253)
- 1,3-bis(4-hydroxyphenyl)-4-methyl-5-(4-(2-piperidinylethoxy)phenol)-1H-pyrazole inhibits the reaction [alisol B 23-acetate inhibits the reaction [Fatty Acids results in increased expression of PCSK9 mRNA]] (PMID 32739470)
- 1,3-bis(4-hydroxyphenyl)-4-methyl-5-(4-(2-piperidinylethoxy)phenol)-1H-pyrazole inhibits the reaction [alisol B 23-acetate inhibits the reaction [Fatty Acids results in increased expression of PCSK9 protein]] (PMID 32739470)
- 1,3-bis(4-hydroxyphenyl)-4-methyl-5-(4-(2-piperidinylethoxy)phenol)-1H-pyrazole inhibits the reaction [alisol B 23-acetate inhibits the reaction [Fatty Acids results in increased secretion of PCSK9 protein]] (PMID 32739470)
- 1,3-bis(4-hydroxyphenyl)-4-methyl-5-(4-(2-piperidinylethoxy)phenol)-1H-pyrazole inhibits the reaction [bisphenol S results in increased phosphorylation of RB1 protein] (PMID 30684532)
- 1,3-bis(4-hydroxyphenyl)-4-methyl-5-(4-(2-piperidinylethoxy)phenol)-1H-pyrazole inhibits the reaction [alisol B 23-acetate inhibits the reaction [Fatty Acids results in increased expression of SCD mRNA]] (PMID 32739470)
- 1,3-bis(4-hydroxyphenyl)-4-methyl-5-(4-(2-piperidinylethoxy)phenol)-1H-pyrazole inhibits the reaction [alisol B 23-acetate inhibits the reaction [Fatty Acids results in decreased expression of SIRT1 mRNA]] (PMID 32739470)
- 1,3-bis(4-hydroxyphenyl)-4-methyl-5-(4-(2-piperidinylethoxy)phenol)-1H-pyrazole inhibits the reaction [alisol B 23-acetate inhibits the reaction [Fatty Acids results in decreased expression of SIRT1 protein]] (PMID 32739470)
- 1,3-bis(4-hydroxyphenyl)-4-methyl-5-(4-(2-piperidinylethoxy)phenol)-1H-pyrazole inhibits the reaction [alisol B 23-acetate inhibits the reaction [Fatty Acids results in increased expression of SREBF1 mRNA]] (PMID 32739470)
- 1,3-bis(4-hydroxyphenyl)-4-methyl-5-(4-(2-piperidinylethoxy)phenol)-1H-pyrazole inhibits the reaction [alisol B 23-acetate inhibits the reaction [Fatty Acids results in increased expression of SREBF1 protein]] (PMID 32739470)
- 1,3-bis(4-hydroxyphenyl)-4-methyl-5-(4-(2-piperidinylethoxy)phenol)-1H-pyrazole inhibits the reaction [alisol B 23-acetate inhibits the reaction [Fatty Acids results in increased expression of SREBF2 mRNA]] (PMID 32739470)
- 1,3-bis(4-hydroxyphenyl)-4-methyl-5-(4-(2-piperidinylethoxy)phenol)-1H-pyrazole inhibits the reaction [alisol B 23-acetate inhibits the reaction [Fatty Acids results in increased expression of SREBF2 protein]] (PMID 32739470)
- 1,3-bis(4-hydroxyphenyl)-4-methyl-5-(4-(2-piperidinylethoxy)phenol)-1H-pyrazole inhibits the reaction [luteolin-7-glucoside inhibits the reaction [1-Methyl-4-phenylpyridinium results in decreased phosphorylation of STAT3 protein]] (PMID 31381935)
- 1,3-bis(4-hydroxyphenyl)-4-methyl-5-(4-(2-piperidinylethoxy)phenol)-1H-pyrazole inhibits the reaction [bisphenol A results in decreased activity of TERT protein] (PMID 29192164)

Effects on cell and tissue processes:
- 1,3-bis(4-hydroxyphenyl)-4-methyl-5-(4-(2-piperidinylethoxy)phenol)-1H-pyrazole inhibits the reaction [1-(4-(6-bromobenzo(1,3)dioxol-5-yl)-3a,4,5,9b-tetrahydro-3H-cyclopenta(c)quinolin-8-yl)ethanone results in increased apoptotic process], in Insulin-Secreting Cells, Cell Line, Transformed (PMID 35461094)
- 1,3-bis(4-hydroxyphenyl)-4-methyl-5-(4-(2-piperidinylethoxy)phenol)-1H-pyrazole inhibits the reaction [bisphenol S results in increased cell population proliferation], in MCF-7 Cells (PMID 30684532)
- 1,3-bis(4-hydroxyphenyl)-4-methyl-5-(4-(2-piperidinylethoxy)phenol)-1H-pyrazole inhibits the reaction [Adenosine results in increased cellular metabolic process], in MCF-7 Cells (PMID 29360751)
- 1,3-bis(4-hydroxyphenyl)-4-methyl-5-(4-(2-piperidinylethoxy)phenol)-1H-pyrazole inhibits the reaction [Estradiol results in increased cellular metabolic process], in MCF-7 Cells (PMID 29360751)
- 1,3-bis(4-hydroxyphenyl)-4-methyl-5-(4-(2-piperidinylethoxy)phenol)-1H-pyrazole inhibits the reaction [Plant Extracts results in increased cellular metabolic process], in MCF-7 Cells (PMID 29360751)
- 1,3-bis(4-hydroxyphenyl)-4-methyl-5-(4-(2-piperidinylethoxy)phenol)-1H-pyrazole inhibits the reaction [bisphenol S results in increased mitotic S phase], in MCF-7 Cells (PMID 30684532)
- 1,3-bis(4-hydroxyphenyl)-4-methyl-5-(4-(2-piperidinylethoxy)phenol)-1H-pyrazole inhibits the reaction [luteolin-7-glucoside inhibits the reaction [1-Methyl-4-phenylpyridinium results in increased negative regulation of cell population proliferation]], in Neural Stem Cells, Cell Line, Tumor (PMID 31381935)
- 1,3-bis(4-hydroxyphenyl)-4-methyl-5-(4-(2-piperidinylethoxy)phenol)-1H-pyrazole results in increased negative regulation of cell population proliferation, in Neural Stem Cells, Cell Line, Tumor (PMID 31381935)
- 1,3-bis(4-hydroxyphenyl)-4-methyl-5-(4-(2-piperidinylethoxy)phenol)-1H-pyrazole inhibits the reaction [bisphenol A results in increased positive regulation of cell migration], in Ovary, Cell Line, Tumor (PMID 33683587)
- 1,3-bis(4-hydroxyphenyl)-4-methyl-5-(4-(2-piperidinylethoxy)phenol)-1H-pyrazole inhibits the reaction [Aflatoxin B1 results in decreased positive regulation of cell population proliferation], in MCF-7 Cells (PMID 28965971)
- 1,3-bis(4-hydroxyphenyl)-4-methyl-5-(4-(2-piperidinylethoxy)phenol)-1H-pyrazole inhibits the reaction [bisphenol A results in increased positive regulation of cell population proliferation], in Ovary, Cell Line, Tumor (PMID 33683587)
- 1,3-bis(4-hydroxyphenyl)-4-methyl-5-(4-(2-piperidinylethoxy)phenol)-1H-pyrazole inhibits the reaction [Estradiol results in increased positive regulation of cell population proliferation], in MCF-7 Cells (PMID 28965971)
- 1,3-bis(4-hydroxyphenyl)-4-methyl-5-(4-(2-piperidinylethoxy)phenol)-1H-pyrazole inhibits the reaction [Zearalenone results in increased positive regulation of cell population proliferation], in MCF-7 Cells (PMID 28965971)
- 1,3-bis(4-hydroxyphenyl)-4-methyl-5-(4-(2-piperidinylethoxy)phenol)-1H-pyrazole inhibits the reaction [bisphenol A analog results in increased positive regulation of centrosome duplication], in Prostate, Cell Line, Tumor (PMID 27998958)
- 1,3-bis(4-hydroxyphenyl)-4-methyl-5-(4-(2-piperidinylethoxy)phenol)-1H-pyrazole inhibits the reaction [bisphenol A results in increased positive regulation of centrosome duplication], in Prostate, Cell Line, Tumor (PMID 27998958)
- 1,3-bis(4-hydroxyphenyl)-4-methyl-5-(4-(2-piperidinylethoxy)phenol)-1H-pyrazole inhibits the reaction [bisphenol S results in increased positive regulation of centrosome duplication], in Prostate, Cell Line, Tumor (PMID 27998958)
- [1,3-bis(4-hydroxyphenyl)-4-methyl-5-(4-(2-piperidinylethoxy)phenol)-1H-pyrazole binds to and results in decreased activity of ESR1 protein] inhibits the reaction [amurensin G affects positive regulation of nitric oxide biosynthetic process], in Urinary Bladder, Cell Line, Tumor (PMID 22982565)
